Organism: Rhizobium johnstonii (strain DSM 114642 / LMG 32736 / 3841) (Rhizobium leguminosarum bv. viciae)

Member: Ubiquinone/menaquinone biosynthesis C-methyltransferase UbiE, gene ubiE (RL0371), UniProt Q1MME0, EC 2.1.1.163, 2.1.1.201
  a 2-demethylmenaquinol + S-adenosyl-L-methionine = a menaquinol + S-adenosyl-L-homocysteine + H(+) [RHEA:42640]
  a 2-methoxy-6-(all-trans-polyprenyl)benzene-1,4-diol + S-adenosyl-L-methionine = a 5-methoxy-2-methyl-3-(all-trans-polyprenyl)benzene-1,4-diol + S-adenosyl-L-homocysteine + H(+) [RHEA:28286]
  Function: Methyltransferase required for the conversion of demethylmenaquinol (DMKH2) to menaquinol (MKH2) and the conversion of 2-polyprenyl-6-methoxy-1,4-benzoquinol (DDMQH2) to 2-polyprenyl-3-methyl-6-methoxy-1,4-benzoquinol (DMQH2).
  Evidence for the pathway: by sequence model
Member: Ubiquinone biosynthesis O-methyltransferase, gene ubiG (RL4286), UniProt Q1MBA9, EC 2.1.1.222, 2.1.1.64
  a 3-demethylubiquinol + S-adenosyl-L-methionine = a ubiquinol + S-adenosyl-L-homocysteine + H(+) [RHEA:44380]
  a 3-(all-trans-polyprenyl)benzene-1,2-diol + S-adenosyl-L-methionine = a 2-methoxy-6-(all-trans-polyprenyl)phenol + S-adenosyl-L-homocysteine + H(+) [RHEA:31411]
  Function: O-methyltransferase that catalyzes the 2 O-methylation steps in the ubiquinone biosynthetic pathway.
  Evidence for the pathway: by sequence model

Pathway: ubiquinone biosynthesis (cofactor biosynthesis) in Rhizobium johnstonii (strain DSM 114642 / LMG 32736 / 3841) (Rhizobium leguminosarum bv. viciae).
